Phenylephrine (part 5 of 7)
Rattus norvegicus, Comparative Toxicogenomics Database, MeSH D010656

- Nitroprusside inhibits the reaction [Phenylephrine results in increased positive regulation of artery smooth muscle contraction], in Aorta, Thoracic (PMID 32119997)
- Phenylephrine results in increased positive regulation of artery smooth muscle contraction, in Aorta (PMID 33872679)
- Phenylephrine results in increased positive regulation of artery smooth muscle contraction, in Aorta, Thoracic (PMID 32119997)
- SOD1 protein inhibits the reaction [[aristolochic acid I co-treated with aristolochic acid II] inhibits the reaction [Acetylcholine inhibits the reaction [Phenylephrine results in increased positive regulation of artery smooth muscle contraction]]], in Aorta, Thoracic (PMID 32119997)
- T16AInh-A01 inhibits the reaction [Phenylephrine results in increased positive regulation of artery smooth muscle contraction], in Aorta (PMID 33872679)
- FHL2 gene mutant form inhibits the reaction [Phenylephrine results in decreased positive regulation of cardiac muscle contraction], in Myocytes, Cardiac, Cells, Cultured (PMID 25358972)
- Phenylephrine results in decreased positive regulation of cardiac muscle contraction, in Myocytes, Cardiac, Cells, Cultured (PMID 25358972)
- FHL2 gene mutant form inhibits the reaction [Phenylephrine results in increased positive regulation of cardiac muscle hypertrophy], in Myocytes, Cardiac, Cells, Cultured (PMID 25358972)
- FHL2 protein inhibits the reaction [Phenylephrine results in increased positive regulation of cardiac muscle hypertrophy], in Myocytes, Cardiac, Cells, Cultured (PMID 25358972)
- Phenylephrine results in increased positive regulation of cardiac muscle hypertrophy, in Myocytes, Cardiac, Cells, Cultured (PMID 25358972)
- Copper inhibits the reaction [Phenylephrine results in increased positive regulation of cell growth], in Myocytes, Cardiac, Cells, Cultured (PMID 24903162)
- N-(2-methyl-4,5-bis(methylsulfonyl)benzoyl)guanidine inhibits the reaction [Phenylephrine results in increased positive regulation of cell growth], in Heart Ventricles, Myocytes, Cardiac, Cells, Cultured (PMID 20886221)
- Phenylephrine results in increased positive regulation of cell growth, in Myocytes, Cardiac, Cells, Cultured (PMID 24903162)
- Phenylephrine results in increased positive regulation of cell growth, in Heart Ventricles, Myocytes, Cardiac, Cells, Cultured (PMID 20886221)
- Ruthenium Red inhibits the reaction [Phenylephrine results in increased positive regulation of cell growth], in Heart Ventricles, Myocytes, Cardiac, Cells, Cultured (PMID 20886221)
- sanglifehrin A inhibits the reaction [Phenylephrine results in increased positive regulation of cell growth], in Heart Ventricles, Myocytes, Cardiac, Cells, Cultured (PMID 20886221)
- GRK2 protein affects the reaction [Phenylephrine results in increased positive regulation of cell size], in Heart Ventricles, Myocytes, Cardiac, Cells, Cultured (PMID 28759639)
- Phenylephrine results in increased positive regulation of cell size, in Heart Ventricles, Myocytes, Cardiac, Cells, Cultured (PMID 28759639)
- acetovanillone inhibits the reaction [Phenylephrine results in increased positive regulation of DNA biosynthetic process], in Aorta, Thoracic, Muscle, Smooth, Vascular, Cells, Cultured (PMID 14656924)
- catalase-polyethylene glycol inhibits the reaction [Phenylephrine results in increased positive regulation of DNA biosynthetic process], in Aorta, Thoracic, Muscle, Smooth, Vascular, Cells, Cultured (PMID 14656924)
- diphenyleneiodonium inhibits the reaction [Phenylephrine results in increased positive regulation of DNA biosynthetic process], in Aorta, Thoracic, Muscle, Smooth, Vascular, Cells, Cultured (PMID 14656924)
- Phenylephrine results in increased positive regulation of DNA biosynthetic process, in Aorta, Thoracic, Muscle, Smooth, Vascular, Cells, Cultured (PMID 14656924)
- polyethylene glycol-superoxide dismutase inhibits the reaction [Phenylephrine results in increased positive regulation of DNA biosynthetic process], in Aorta, Thoracic, Muscle, Smooth, Vascular, Cells, Cultured (PMID 14656924)
- Prazosin inhibits the reaction [Phenylephrine results in increased positive regulation of DNA biosynthetic process], in Aorta, Thoracic, Muscle, Smooth, Vascular, Cells, Cultured (PMID 14656924)
- Rotenone inhibits the reaction [Phenylephrine results in increased positive regulation of DNA biosynthetic process], in Aorta, Thoracic, Muscle, Smooth, Vascular, Cells, Cultured (PMID 14656924)
- Acetylcholine inhibits the reaction [Phenylephrine results in increased positive regulation of nitric oxide biosynthetic process], in Aorta, Thoracic (PMID 28951255)
- Fluvastatin promotes the reaction [Acetylcholine inhibits the reaction [Phenylephrine results in increased positive regulation of nitric oxide biosynthetic process]], in Aorta, Thoracic (PMID 28951255)
- Phenylephrine results in increased positive regulation of nitric oxide biosynthetic process, in Aorta, Thoracic (PMID 28951255)
- Valsartan promotes the reaction [Acetylcholine inhibits the reaction [Phenylephrine results in increased positive regulation of nitric oxide biosynthetic process]], in Aorta, Thoracic (PMID 28951255)
- Phenylephrine results in increased positive regulation of p38MAPK cascade, in Myocytes, Cardiac, Cells, Cultured (PMID 28822817)
- 1,2-Dihydroxybenzene-3,5-Disulfonic Acid Disodium Salt inhibits the reaction [Phenylephrine results in increased positive regulation of reactive oxygen species biosynthetic process], in Aorta, Thoracic, Muscle, Smooth, Vascular, Cells, Cultured (PMID 14656924)
- manganese(III)-tetrakis(4-benzoic acid)porphyrin inhibits the reaction [Phenylephrine results in increased positive regulation of reactive oxygen species biosynthetic process], in Aorta, Thoracic, Muscle, Smooth, Vascular, Cells, Cultured (PMID 14656924)
- Phenylephrine results in increased positive regulation of reactive oxygen species biosynthetic process, in Aorta, Thoracic, Muscle, Smooth, Vascular, Cells, Cultured (PMID 14656924)
- Prazosin inhibits the reaction [Phenylephrine results in increased positive regulation of reactive oxygen species biosynthetic process], in Aorta, Thoracic, Muscle, Smooth, Vascular, Cells, Cultured (PMID 14656924)
- FHL2 gene mutant form inhibits the reaction [Phenylephrine results in decreased positive regulation of relaxation of cardiac muscle], in Myocytes, Cardiac, Cells, Cultured (PMID 25358972)
- Phenylephrine results in decreased positive regulation of relaxation of cardiac muscle, in Myocytes, Cardiac, Cells, Cultured (PMID 25358972)
- 1H-(1,2,4)oxadiazolo(4,3-a)quinoxalin-1-one inhibits the reaction [nuciferine inhibits the reaction [Phenylephrine results in increased positive regulation of smooth muscle contraction]], in Mesenteric Arteries, Muscle, Smooth, Vascular (PMID 25409881)
- acetovanillone inhibits the reaction [Phenylephrine results in increased positive regulation of smooth muscle contraction], in Penis, Muscle, Smooth, Vascular (PMID 25217652)
- NG-Nitroarginine Methyl Ester inhibits the reaction [nuciferine inhibits the reaction [Phenylephrine results in increased positive regulation of smooth muscle contraction]], in Mesenteric Arteries, Muscle, Smooth, Vascular (PMID 25409881)
- nuciferine inhibits the reaction [Phenylephrine results in increased positive regulation of smooth muscle contraction], in Mesenteric Arteries, Muscle, Smooth, Vascular (PMID 25409881)
- Phenylephrine results in increased positive regulation of smooth muscle contraction, in Penis, Muscle, Smooth, Vascular (PMID 25217652)
- Phenylephrine results in increased positive regulation of smooth muscle contraction, in Mesenteric Arteries, Muscle, Smooth, Vascular (PMID 25409881)
- acetovanillone inhibits the reaction [Phenylephrine results in increased positive regulation of translation], in Aorta, Thoracic, Muscle, Smooth, Vascular, Cells, Cultured (PMID 14656924)
- catalase-polyethylene glycol inhibits the reaction [Phenylephrine results in increased positive regulation of translation], in Aorta, Thoracic, Muscle, Smooth, Vascular, Cells, Cultured (PMID 14656924)
- diphenyleneiodonium inhibits the reaction [Phenylephrine results in increased positive regulation of translation], in Aorta, Thoracic, Muscle, Smooth, Vascular, Cells, Cultured (PMID 14656924)
- Phenylephrine results in increased positive regulation of translation, in Aorta, Thoracic, Muscle, Smooth, Vascular, Cells, Cultured (PMID 14656924)
- Prazosin inhibits the reaction [Phenylephrine results in increased positive regulation of translation], in Aorta, Thoracic, Muscle, Smooth, Vascular, Cells, Cultured (PMID 14656924)
- Acetylcholine inhibits the reaction [Phenylephrine results in increased positive regulation of vascular associated smooth muscle contraction], in Aorta (PMID 28985491)
- cyclocurcumin inhibits the reaction [Phenylephrine results in increased positive regulation of vascular associated smooth muscle contraction], in Aorta, Muscle, Smooth, Vascular, Cells, Cultured (PMID 28068085)
- Nitroprusside inhibits the reaction [Phenylephrine results in increased positive regulation of vascular associated smooth muscle contraction], in Aorta (PMID 28985491)
- Oxygen deficiency promotes the reaction [Acetylcholine inhibits the reaction [Phenylephrine results in increased positive regulation of vascular associated smooth muscle contraction]], in Aorta (PMID 28985491)
- Phenylephrine results in increased positive regulation of vascular associated smooth muscle contraction, in Aorta (PMID 28985491)
- Phenylephrine results in increased positive regulation of vascular associated smooth muscle contraction, in Aorta, Muscle, Smooth, Vascular, Cells, Cultured (PMID 28068085)
- tanshinone inhibits the reaction [Oxygen deficiency promotes the reaction [Acetylcholine inhibits the reaction [Phenylephrine results in increased positive regulation of vascular associated smooth muscle contraction]]], in Aorta (PMID 28985491)
- 1,2-Dihydroxybenzene-3,5-Disulfonic Acid Disodium Salt inhibits the reaction [Iron-Dextran Complex promotes the reaction [Phenylephrine results in increased positive regulation of vasoconstriction]], in Mesenteric Arteries (PMID 28700905)
- 1,2-Dihydroxybenzene-3,5-Disulfonic Acid Disodium Salt inhibits the reaction [tributyltin promotes the reaction [Phenylephrine results in increased positive regulation of vasoconstriction]], in Mesenteric Arteries (PMID 26873547)
- 14,15-epoxy-5,8,11-eicosatrienoic acid inhibits the reaction [Phenylephrine results in increased positive regulation of vasoconstriction], in Kidney, Blood Vessels (PMID 28899749)
- 1H-(1,2,4)oxadiazolo(4,3-a)quinoxalin-1-one inhibits the reaction [Carbon Monoxide inhibits the reaction [Phenylephrine affects positive regulation of vasoconstriction]], in Aorta, Thoracic (PMID 9756530)
- 2-acetylphenothiazine inhibits the reaction [Cadmium Chloride promotes the reaction [Phenylephrine results in increased positive regulation of vasoconstriction]], in Aorta (PMID 32738273)
- 2-acetylphenothiazine inhibits the reaction [tributyltin promotes the reaction [Phenylephrine results in increased positive regulation of vasoconstriction]], in Mesenteric Arteries (PMID 26873547)
- 3-(4-Amino-5-cyclopropylpyrimidine-2-yl)-1-(2-fluorobenzyl)-1H-pyrazolo(3,4-b)pyridine promotes the reaction [dicyanocobinamide inhibits the reaction [Phenylephrine results in increased positive regulation of vasoconstriction]], in Aorta (PMID 22171090)
- 3-benzyl-7-(2-benzoxazolyl)thio-1,2,3-triazolo(4,5-d)pyrimidine inhibits the reaction [tributyltin promotes the reaction [Phenylephrine results in increased positive regulation of vasoconstriction]], in Mesenteric Arteries (PMID 26873547)
- 5,7-dihydroxy-6-methoxy-2-phenylchromen-4-one inhibits the reaction [endotoxin, Escherichia coli inhibits the reaction [Phenylephrine results in increased positive regulation of vasoconstriction]], in Aorta (PMID 32464219)
- acetovanillone inhibits the reaction [Cadmium Chloride promotes the reaction [Phenylephrine results in increased positive regulation of vasoconstriction]], in Aorta (PMID 32738273)
- acetovanillone inhibits the reaction [Iron-Dextran Complex promotes the reaction [Phenylephrine results in increased positive regulation of vasoconstriction]], in Mesenteric Arteries (PMID 28700905)
- acetovanillone inhibits the reaction [Mercuric Chloride promotes the reaction [Phenylephrine results in increased positive regulation of vasoconstriction]], in Aorta, Thoracic (PMID 28987480)
- acetovanillone inhibits the reaction [Phenylephrine results in increased positive regulation of vasoconstriction], in Aorta, Thoracic (PMID 28987480)
- acetovanillone inhibits the reaction [Phenylephrine results in increased positive regulation of vasoconstriction], in Aorta (PMID 32738273)
- acetovanillone promotes the reaction [Cadmium Chloride inhibits the reaction [Acetylcholine inhibits the reaction [Phenylephrine results in increased positive regulation of vasoconstriction]]], in Aorta (PMID 32738273)
- Acetylcholine inhibits the reaction [Phenylephrine affects positive regulation of vasoconstriction], in Aorta, Thoracic, Endothelial Cells (PMID 20694523)
- Acetylcholine inhibits the reaction [Phenylephrine affects positive regulation of vasoconstriction], in Aorta, Thoracic (PMID 17658639, 19943121)
- Acetylcholine inhibits the reaction [Phenylephrine results in increased positive regulation of vasoconstriction], in Aorta (PMID 27131411, 32738273)
- Acetylcholine inhibits the reaction [Phenylephrine results in increased positive regulation of vasoconstriction], in Aorta, Thoracic (PMID 28946194)
- Acetylcholine inhibits the reaction [Phenylephrine results in increased positive regulation of vasoconstriction], in Pulmonary Artery (PMID 30689673)
- Acetylcholine inhibits the reaction [Phenylephrine results in increased positive regulation of vasoconstriction], in Tail, Arteries (PMID 32931794)
- AGT protein modified form inhibits the reaction [Phenylephrine results in increased positive regulation of vasoconstriction], in Penis, Blood Vessels (PMID 28299329)
- AGT protein modified form inhibits the reaction [Streptozocin inhibits the reaction [Carbachol inhibits the reaction [Phenylephrine results in increased positive regulation of vasoconstriction]]], in Penis, Blood Vessels (PMID 28299329)
- Air Pollutants, Occupational promotes the reaction [Phenylephrine results in increased positive regulation of vasoconstriction], in Tail, Arteries (PMID 32931794)
- [Amino Acids, Peptides, and Proteins co-treated with zinc protoporphyrin co-treated with Oxygen deficiency] affects the reaction [Phenylephrine affects positive regulation of vasoconstriction], in Aorta, Thoracic (PMID 9756530)
- [Amino Acids, Peptides, and Proteins co-treated with zinc protoporphyrin co-treated with sodium arsenite] affects the reaction [Phenylephrine affects positive regulation of vasoconstriction], in Aorta, Thoracic (PMID 9756530)
- Amino Acids, Peptides, and Proteins promotes the reaction [Phenylephrine affects positive regulation of vasoconstriction], in Aorta, Thoracic (PMID 9756530)
- Atorvastatin inhibits the reaction [Nicotine inhibits the reaction [Acetylcholine inhibits the reaction [Phenylephrine affects positive regulation of vasoconstriction]]], in Aorta, Thoracic, Endothelial Cells (PMID 20694523)
- Atorvastatin inhibits the reaction [sodium arsenite inhibits the reaction [Acetylcholine inhibits the reaction [Phenylephrine affects positive regulation of vasoconstriction]]], in Aorta, Thoracic, Endothelial Cells (PMID 20694523)
- Atorvastatin inhibits the reaction [sodium arsenite inhibits the reaction [Acetylcholine inhibits the reaction [Phenylephrine affects positive regulation of vasoconstriction]]], in Aorta, Thoracic (PMID 17658639, 19943121)
- Atorvastatin inhibits the reaction [Uric Acid inhibits the reaction [Acetylcholine inhibits the reaction [Phenylephrine affects positive regulation of vasoconstriction]]], in Aorta, Thoracic (PMID 17658639)
- benphothiamine inhibits the reaction [sodium arsenite inhibits the reaction [Acetylcholine inhibits the reaction [Phenylephrine affects positive regulation of vasoconstriction]]], in Aorta, Thoracic (PMID 19943121)
- bis(maltolato)oxovanadium(IV) inhibits the reaction [sodium arsenite inhibits the reaction [Acetylcholine inhibits the reaction [Phenylephrine affects positive regulation of vasoconstriction]]], in Aorta, Thoracic (PMID 17658639)
- bis(maltolato)oxovanadium(IV) inhibits the reaction [Uric Acid inhibits the reaction [Acetylcholine inhibits the reaction [Phenylephrine affects positive regulation of vasoconstriction]]], in Aorta, Thoracic (PMID 17658639)
- Cadmium Chloride promotes the reaction [Phenylephrine results in increased positive regulation of vasoconstriction], in Aorta (PMID 32738273)
- Calcium Chloride promotes the reaction [Phenylephrine results in increased positive regulation of vasoconstriction], in Aorta (PMID 27131411)
- Carbachol inhibits the reaction [Phenylephrine results in increased positive regulation of vasoconstriction], in Penis, Blood Vessels (PMID 28299329)
- Carbachol inhibits the reaction [Phenylephrine results in increased positive regulation of vasoconstriction], in Kidney, Blood Vessels (PMID 28899749)
- Carbon Monoxide inhibits the reaction [Phenylephrine affects positive regulation of vasoconstriction], in Aorta, Thoracic (PMID 9756530)
- CAT protein inhibits the reaction [Iron-Dextran Complex promotes the reaction [Phenylephrine results in increased positive regulation of vasoconstriction]], in Mesenteric Arteries (PMID 28700905)
- CAT protein inhibits the reaction [tributyltin promotes the reaction [Phenylephrine results in increased positive regulation of vasoconstriction]], in Mesenteric Arteries (PMID 26873547)
- crocin inhibits the reaction [Diazinon inhibits the reaction [Phenylephrine results in increased positive regulation of vasoconstriction]], in Aorta (PMID 24392635)
- cyclocurcumin inhibits the reaction [Phenylephrine results in increased positive regulation of vasoconstriction], in Aorta, Muscle, Smooth, Vascular, Cells, Cultured (PMID 28068085)
- Cyclosporine inhibits the reaction [Phenylephrine results in increased positive regulation of vasoconstriction], in Kidney, Blood Vessels (PMID 28899749)
- Diazinon inhibits the reaction [Phenylephrine results in increased positive regulation of vasoconstriction], in Aorta (PMID 24392635)
- dicyanocobinamide inhibits the reaction [Phenylephrine results in increased positive regulation of vasoconstriction], in Aorta (PMID 22171090)
- Dietary Fats inhibits the reaction [Acetylcholine inhibits the reaction [Phenylephrine results in increased positive regulation of vasoconstriction]], in Aorta, Thoracic (PMID 28946194)
- endotoxin, Escherichia coli inhibits the reaction [Phenylephrine results in increased positive regulation of vasoconstriction], in Aorta (PMID 32464219)
- esculetin inhibits the reaction [Dietary Fats inhibits the reaction [Acetylcholine inhibits the reaction [Phenylephrine results in increased positive regulation of vasoconstriction]]], in Aorta, Thoracic (PMID 28946194)
- esculetin inhibits the reaction [[Streptozocin co-treated with Dietary Fats] inhibits the reaction [Acetylcholine inhibits the reaction [Phenylephrine results in increased positive regulation of vasoconstriction]]], in Aorta, Thoracic (PMID 28946194)
- Fenofibrate inhibits the reaction [Nicotine inhibits the reaction [Acetylcholine inhibits the reaction [Phenylephrine affects positive regulation of vasoconstriction]]], in Aorta, Thoracic, Endothelial Cells (PMID 20694523)
- Fenofibrate inhibits the reaction [sodium arsenite inhibits the reaction [Acetylcholine inhibits the reaction [Phenylephrine affects positive regulation of vasoconstriction]]], in Aorta, Thoracic, Endothelial Cells (PMID 20694523)
- Fish Oils inhibits the reaction [Ozone promotes the reaction [Phenylephrine results in increased positive regulation of vasoconstriction]], in Aorta (PMID 29329427)
- Fructose inhibits the reaction [Acetylcholine inhibits the reaction [Phenylephrine results in increased positive regulation of vasoconstriction]], in Aorta (PMID 27131411)
- Fructose promotes the reaction [Phenylephrine results in increased positive regulation of vasoconstriction], in Aorta (PMID 27131411)
- geraniol inhibits the reaction [Calcium Chloride promotes the reaction [Phenylephrine results in increased positive regulation of vasoconstriction]], in Aorta (PMID 27131411)
- geraniol inhibits the reaction [Fructose inhibits the reaction [Acetylcholine inhibits the reaction [Phenylephrine results in increased positive regulation of vasoconstriction]]], in Aorta (PMID 27131411)
- geraniol inhibits the reaction [Fructose promotes the reaction [Phenylephrine results in increased positive regulation of vasoconstriction]], in Aorta (PMID 27131411)
- geraniol inhibits the reaction [Phenylephrine results in increased positive regulation of vasoconstriction], in Aorta (PMID 27131411)
- geraniol inhibits the reaction [Pyruvaldehyde inhibits the reaction [Acetylcholine inhibits the reaction [Phenylephrine results in increased positive regulation of vasoconstriction]]], in Aorta (PMID 27131411)
- geraniol inhibits the reaction [Pyruvaldehyde promotes the reaction [Phenylephrine results in increased positive regulation of vasoconstriction]], in Aorta (PMID 27131411)
- geraniol inhibits the reaction [Streptozocin inhibits the reaction [Acetylcholine inhibits the reaction [Phenylephrine results in increased positive regulation of vasoconstriction]]], in Aorta (PMID 27131411)
- geraniol inhibits the reaction [Streptozocin promotes the reaction [Phenylephrine results in increased positive regulation of vasoconstriction]], in Aorta (PMID 27131411)
- Glyburide inhibits the reaction [bis(maltolato)oxovanadium(IV) inhibits the reaction [sodium arsenite inhibits the reaction [Acetylcholine inhibits the reaction [Phenylephrine affects positive regulation of vasoconstriction]]]], in Aorta, Thoracic (PMID 17658639)
- Glyburide inhibits the reaction [bis(maltolato)oxovanadium(IV) inhibits the reaction [Uric Acid inhibits the reaction [Acetylcholine inhibits the reaction [Phenylephrine affects positive regulation of vasoconstriction]]]], in Aorta, Thoracic (PMID 17658639)
- [Indomethacin co-treated with Peptides] inhibits the reaction [Phenylephrine results in increased positive regulation of vasoconstriction], in Aorta, Thoracic (PMID 28987480)
- Indomethacin inhibits the reaction [Cadmium Chloride promotes the reaction [Phenylephrine results in increased positive regulation of vasoconstriction]], in Aorta (PMID 32738273)
- Indomethacin inhibits the reaction [Mercuric Chloride promotes the reaction [Phenylephrine results in increased positive regulation of vasoconstriction]], in Aorta, Thoracic (PMID 28987480)
- Indomethacin inhibits the reaction [Phenylephrine results in increased positive regulation of vasoconstriction], in Aorta, Thoracic (PMID 28987480)
- Indomethacin inhibits the reaction [Phenylephrine results in increased positive regulation of vasoconstriction], in Aorta (PMID 32738273)
- Indomethacin promotes the reaction [Peptides inhibits the reaction [Mercuric Chloride promotes the reaction [Phenylephrine results in increased positive regulation of vasoconstriction]]], in Aorta, Thoracic (PMID 28987480)
- Iron-Dextran Complex promotes the reaction [Phenylephrine results in increased positive regulation of vasoconstriction], in Mesenteric Arteries (PMID 28700905)
- isomethyleugenol inhibits the reaction [Phenylephrine results in increased positive regulation of vasoconstriction], in Aorta (PMID 24842837)
- [LEPR gene mutant form results in increased susceptibility to N-(3-(aminomethyl)benzyl)acetamidine] promotes the reaction [Phenylephrine results in increased positive regulation of vasoconstriction], in Pulmonary Artery (PMID 30689673)
- Losartan inhibits the reaction [Cadmium Chloride promotes the reaction [Phenylephrine results in increased positive regulation of vasoconstriction]], in Aorta (PMID 32738273)
- Losartan inhibits the reaction [Iron-Dextran Complex promotes the reaction [Phenylephrine results in increased positive regulation of vasoconstriction]], in Mesenteric Arteries (PMID 28700905)
- Losartan inhibits the reaction [Mercuric Chloride promotes the reaction [Phenylephrine results in increased positive regulation of vasoconstriction]], in Aorta, Thoracic (PMID 28987480)
- Losartan inhibits the reaction [Phenylephrine results in increased positive regulation of vasoconstriction], in Aorta, Thoracic (PMID 28987480)
- Losartan inhibits the reaction [Phenylephrine results in increased positive regulation of vasoconstriction], in Aorta (PMID 32738273)
- Mercuric Chloride inhibits the reaction [Nitric Oxide deficiency promotes the reaction [Phenylephrine results in increased positive regulation of vasoconstriction]], in Aorta, Thoracic (PMID 28987480)
- Mercuric Chloride promotes the reaction [acetovanillone inhibits the reaction [Phenylephrine results in increased positive regulation of vasoconstriction]], in Aorta, Thoracic (PMID 28987480)
- Mercuric Chloride promotes the reaction [Indomethacin inhibits the reaction [Phenylephrine results in increased positive regulation of vasoconstriction]], in Aorta, Thoracic (PMID 28987480)
- Mercuric Chloride promotes the reaction [Losartan inhibits the reaction [Phenylephrine results in increased positive regulation of vasoconstriction]], in Aorta, Thoracic (PMID 28987480)
- Mercuric Chloride promotes the reaction [N-(2-cyclohexyloxy-4-nitrophenyl)methanesulfonamide inhibits the reaction [Phenylephrine results in increased positive regulation of vasoconstriction]], in Aorta, Thoracic (PMID 28987480)
- Mercuric Chloride promotes the reaction [Phenylephrine results in increased positive regulation of vasoconstriction], in Aorta, Thoracic (PMID 28987480)
- Monocrotaline promotes the reaction [Phenylephrine results in increased positive regulation of vasoconstriction], in Pulmonary Artery (PMID 36942326)
- N-(2-cyclohexyloxy-4-nitrophenyl)methanesulfonamide inhibits the reaction [Cadmium Chloride promotes the reaction [Phenylephrine results in increased positive regulation of vasoconstriction]], in Aorta (PMID 32738273)
- N-(2-cyclohexyloxy-4-nitrophenyl)methanesulfonamide inhibits the reaction [Mercuric Chloride promotes the reaction [Phenylephrine results in increased positive regulation of vasoconstriction]], in Aorta, Thoracic (PMID 28987480)
